carnosate bioynthesis (MetaCyc pathway; reactions matched in BKMS-react)

1. geranylgeranyl diphosphate = (+)-copalyl diphosphate
   enzyme: copalyl diphosphate synthase (EC 5.5.1.12); ent-copalyl diphosphate synthase (EC 5.5.1.13) [Arabidopsis thaliana GA1]; syn-copalyl-diphosphate synthase (EC 5.5.1.14)
   note: subsequently R05092; natural substrates
   ids: KEGG R02068,R06298,R06312; MetaCyc 5.5.1.13-RXN,RXN-4861,RXN-8528; BRENDA BR40507,BR44349,BS386478
2. miltiradiene + oxidized electron carrier = abieta-8,11,13-triene + reduced two electron carrier
   enzyme:  (EC SPONTANEOUS)
   note: The oxidation of |FRAME: CPD-14312| to |FRAME: CPD-8721| appears to be spontaneous |CITS: [24108414]|.; natural substrates, generic
   ids: MetaCyc RXN-16785
3. abieta-8,11,13-triene + reduced [NADPH-hemoprotein reductase] + dioxygen = ferruginol + oxidized [NADPH-hemoprotein reductase] + H2O
   enzyme: ferruginol synthase (EC 1.14.14.175)
   note: natural substrates, generic, protein
   ids: MetaCyc RXN-16786
4. ferruginol + reduced [NADPH-hemoprotein reductase] + dioxygen = 11-hydroxyferruginol + oxidized [NADPH-hemoprotein reductase] + H2O
   enzyme: ferruginol monooxygenase (EC 1.14.14.60)
   note: natural substrates, generic, protein
   ids: MetaCyc RXN-18880
5. 11-hydroxyferruginol + reduced [NADPH-hemoprotein reductase] + dioxygen = carnosate + oxidized [NADPH-hemoprotein reductase] + H2O + H+
   enzyme: carnosic acid synthase (EC 1.14.14.61)
   note: natural substrates, generic, protein
   ids: MetaCyc RXN-18881
6. (+)-copalyl diphosphate = miltiradiene + diphosphate
   enzyme: miltiradiene synthase (EC 4.2.3.131)
   note: natural substrates
   ids: MetaCyc RXN-13338; BRENDA BR50206
Gene names in square brackets are Swiss-Prot proteins with that EC number.